# MarR regulon

Organism: Enterobacter sp. 638
Source: RegPrecise 3
Regulator type: Transcription factor
Regulation mode: repressor
Size: 3 genes in 1 operons
Method: comparative genomics reconstruction; positions are relative to the first gene's start codon

Regulated operons:
Operon marR-marA-marB
  Sites: TATACTTGCCTGAGCAATAATA at -58 (score 6.8); ACTACTTGCCAGGGCAACCATT at -22 (score 6.7)
  marR (Ent638_1998): DNA-binding transcriptional repressor MarR
  marA (Ent638_1997): DNA-binding transcriptional activator MarA
  marB (Ent638_1996): multiple antibiotic resistance protein

Biological process: Antibiotic resistance
Effector: Salicylate; Tetracycline; Chloramphenicol
Regulator family: MarR
Regulator locus tag: Ent638_1998
Regulog: MarR - Enterobacteriales
